afrormosin conjugates interconversion

Source: MetaCyc pathway diagram

Identifier: PWY-5926

Processes:
1. H2O + afrormosin-7-O-glucoside => afrormosin + D-glucopyranose
2. afrormosin + UDP-α-D-glucose => UDP + H+ + afrormosin-7-O-glucoside
3. malonate + afrormosin-7-O-glucoside + H+ => afrormosin-7-O-glucoside-6''-O-malonate + H2O
